Riboflavin biosynthesis in Nocardia farcinica (strain IFM 10152)

Class: Cofactor biosynthesis

Sub-pathway: 2-hydroxy-3-oxobutyl phosphate from D-ribulose 5-phosphate
Step 1 of 1: Riboflavin biosynthesis protein RibBA, gene ribBA (NFA_36000), UniProt Q5YTP3, EC 4.1.99.12, 3.5.4.25
  D-ribulose 5-phosphate = (2S)-2-hydroxy-3-oxobutyl phosphate + formate + H(+) [RHEA:18457]
  GTP + 4 H2O = 2,5-diamino-6-hydroxy-4-(5-phosphoribosylamino)-pyrimidine + formate + 2 phosphate + 3 H(+) [RHEA:23704]
  Cofactors: Mg(2+), Mn(2+), Zn(2+)
  Evidence for the pathway: by sequence model

Sub-pathway: 5-amino-6-(D-ribitylamino)uracil from GTP
Step 1 of 4: Riboflavin biosynthesis protein RibBA, gene ribBA (NFA_36000), UniProt Q5YTP3, EC 4.1.99.12, 3.5.4.25
  D-ribulose 5-phosphate = (2S)-2-hydroxy-3-oxobutyl phosphate + formate + H(+) [RHEA:18457]
  GTP + 4 H2O = 2,5-diamino-6-hydroxy-4-(5-phosphoribosylamino)-pyrimidine + formate + 2 phosphate + 3 H(+) [RHEA:23704]
  Cofactors: Mg(2+), Mn(2+), Zn(2+)
  Evidence for the pathway: by sequence model
